ZNF226: pathway-derived functional interactions
Reactome functional interaction network. Organism: Homo sapiens.

ZNF226 is acted on by [expression control] SIX5.